Cldn18 (MGI:MGI:1929209)
GO-CAM causal activity model. Organism: Mus musculus.

Annotated activities:
- Cldn18 acts causally upstream of or within digestive tract development [mutant phenotype: PMID 22437732]
- Cldn18 acts causally upstream of or within negative regulation of bone resorption [direct assay, mutant phenotype: PMID 22437732]
- Cldn18 acts causally upstream of or within negative regulation of tumor necrosis factor-mediated signaling pathway [mutant phenotype: PMID 22437732]
- Cldn18 acts causally upstream of or within negative regulation of osteoclast development [direct assay, mutant phenotype: PMID 22437732]
- Cldn18 acts causally upstream of or within negative regulation of protein localization to nucleus [direct assay: PMID 22437732]
- Cldn18 has protein binding; input Tjp2 [physical interaction: PMID 22437732]